C1qtnf1 (MGI:MGI:1919254)
Organism: Mus musculus
Type: Gene Ontology causal activity model

Annotated activities:
- C1qtnf1 has identical protein binding; input C1qtnf1 [PMID 15231994]
- C1qtnf1 acts causally upstream of or within positive regulation of MAPK cascade [PMID 18783346]
- C1qtnf1 acts causally upstream of or within regulation of glucose metabolic process [PMID 18783346]
- C1qtnf1 acts causally upstream of or within positive regulation of phosphatidylinositol 3-kinase/protein kinase B signal transduction [PMID 18783346]
- C1qtnf1 has protein binding; input C1qtnf6 [PMID 18783346]
Other statements:
- C1qtnf1 (located in extracellular region (part of serum)) [PMID 18783346]
- C1qtnf1 (located in extracellular region) [PMID 15231994]